A microbial biotransformation rule
1-Hydroxy, 2-haloaliphatic -> 1,2-Epoxyaliphatic
Aerobic Likelihood: Neutral
EAWAG-BBD Reaction(s):
- (RS)-3-Bromo-1,2-propanediol (OCC(O)CBr) => (RS)-3-Hydroxy-1,2-epoxypropane (OCC1CO1) + HBr; catalysed by halohydrin epoxidase A (EC 4.5.1.-); reference: Nakamura T, Nagasawa T, Yu F, Watanabe I, Yamada H. Appl Environ Microbiol (1994) 60(4): 1297-301.
- (R)-3-Chloro-1,2-propanediol (OC[C@@H](O)CCl) => (R)-3-Hydroxy-1,2-epoxypropane (OC[C@@H]1CO1) + HCl; catalysed by halohydrin epoxidase B (EC 4.5.1.-); reference: Nakamura T, Nagasawa T, Yu F, Watanabe I, Yamada H. Appl Environ Microbiol (1994) 60(4): 1297-301.
- (RS)-3-Chloro-1,2-propanediol (OCC(O)CCl) => (RS)-3-Hydroxy-1,2-epoxypropane (OCC1CO1) + HCl; catalysed by halohydrin epoxidase A (EC 4.5.1.-); reference: Nakamura T, Nagasawa T, Yu F, Watanabe I, Yamada H. Appl Environ Microbiol (1994) 60(4): 1297-301.
- 2,3-Dibromo-1-propanol (OCC(Br)CBr) => (RS)-3-Bromo-1,2-epoxypropane (BrCC1CO1) + HBr; catalysed by halohydrin epoxidase A (EC 4.5.1.-); reference: Nakamura T, Nagasawa T, Yu F, Watanabe I, Yamada H. Appl Environ Microbiol (1994) 60(4): 1297-301.
- 1,3-Dichloro-2-propanol (OC(CCl)CCl) => (R)-3-Chloro-1,2-epoxypropane (ClC[C@H]1CO1) + HCl; catalysed by halohydrin epoxidase B (EC 4.5.1.-); reference: Nakamura T, Nagasawa T, Yu F, Watanabe I, Yamada H. Appl Environ Microbiol (1994) 60(4): 1297-301.
- 1,3-Dichloro-2-propanol (OC(CCl)CCl) => (RS)-3-Chloro-1,2-epoxypropane (ClCC1CO1) + HCl; catalysed by halohydrin epoxidase A (EC 4.5.1.-); reference: Nakamura T, Nagasawa T, Yu F, Watanabe I, Yamada H. Appl Environ Microbiol (1994) 60(4): 1297-301.
Similarities:
bt0049: 1,2-Alkene --> 1,2-Epoxide
Enzymes whose known reactions match this rule in silico (enviLink): halohydrin epoxidase A (EC 4.5.1.-).

Rule bt0066: 1-Halo, 2-hydroxyaliphatic -> 1,2-Epoxyaliphatic.